Left side:
- N-terminal glycyl-L-lysyl-[protein]: GENERIC:17947; reactive part N-terminal glycyl-L-lysine residue (CHEBI:189855)
- tetradecanoyl-CoA [myristoyl-CoA(4−)]: CHEBI:57385; formula C35H58N7O17P3S, charge -4; SMILES CCCCCCCCCCCCCC(=O)SCCNC(=O)CCNC(=O)[C@H](O)C(C)(C)COP(=O)([O-])OP(=O)([O-])OC[C@H]1O[C@@H](n2cnc3c(N)ncnc32)[C@H](O)[C@@H]1OP(=O)([O-])[O-]
Right side:
- N-terminal glycyl-(N(6)-tetradecanoyl)-L-lysyl-[protein]: GENERIC:17948; reactive part N-terminal glycyl-(N(6)-tetradecanoyl)-L-lysine residue (CHEBI:189856)
- CoA [coenzyme A(4−)]: CHEBI:57287; formula C21H32N7O16P3S, charge -4; SMILES CC(C)(COP(=O)([O-])OP(=O)([O-])OC[C@H]1O[C@@H](n2cnc3c(N)ncnc32)[C@H](O)[C@@H]1OP(=O)([O-])[O-])[C@@H](O)C(=O)NCCC(=O)NCCS
- H(+) [hydron]: CHEBI:15378; formula H, charge 1; SMILES [H+]
Reaction SMILES (left to right): *C(=O)[C@H](CCCC[NH3+])NC(=O)C[NH3+].CCCCCCCCCCCCCC(=O)SCCNC(=O)CCNC(=O)[C@H](O)C(C)(C)COP(=O)([O-])OP(=O)([O-])OC[C@H]1O[C@@H](N2C=NC3=C2N=CN=C3N)[C@H](O)[C@@H]1OP(=O)([O-])[O-]>>*C(=O)[C@H](CCCCNC(=O)CCCCCCCCCCCCC)NC(=O)C[NH3+].CC(C)(COP(=O)([O-])OP(=O)([O-])OC[C@H]1O[C@@H](N2C=NC3=C2N=CN=C3N)[C@H](O)[C@@H]1OP(=O)([O-])[O-])[C@@H](O)C(=O)NCCC(=O)NCCS.[H+]
Status: approved, chemically balanced.

Enzymes curated in Swiss-Prot (8 proteins, 6 organisms):
- Homo sapiens (Human): NMT2, Glycylpeptide N-tetradecanoyltransferase 2 (O60551; physiological direction left-to-right; experimental; PMID:32103017); NMT1, Glycylpeptide N-tetradecanoyltransferase 1 (P30419; physiological direction left-to-right; experimental; PMID:32103017, PMID:32111831)
- Bos taurus (Bovine): NMT2, Glycylpeptide N-tetradecanoyltransferase 2 (Q9N181; physiological direction left-to-right; by similarity)
- Danio rerio (Zebrafish) (Brachydanio rerio): nmt2, Glycylpeptide N-tetradecanoyltransferase 2 (A7YT82; physiological direction left-to-right; by similarity)
- Mus musculus (Mouse): Nmt1, Glycylpeptide N-tetradecanoyltransferase 1 (O70310; physiological direction left-to-right; by similarity); Nmt2, Glycylpeptide N-tetradecanoyltransferase 2 (O70311; physiological direction left-to-right; by similarity)
- Pongo abelii (Sumatran orangutan) (Pongo pygmaeus abelii): NMT1, Glycylpeptide N-tetradecanoyltransferase 1 (Q5RAF3; physiological direction left-to-right; by similarity)
- Rattus norvegicus (Rat): Nmt1, Glycylpeptide N-tetradecanoyltransferase 1 (Q8K1Q0; physiological direction left-to-right; by similarity)

Literature: PMID:32103017, PMID:32111831

These participants make up RHEA:70671: N-terminal glycyl-L-lysyl-[protein] + tetradecanoyl-CoA = N-terminal glycyl-(N(6)-tetradecanoyl)-L-lysyl-[protein] + CoA + H(+)
Gene Ontology function: GO:0140770 CoA-dependent peptidyl-lysine N6-myristoyltransferase activity
Specific form of: tetradecanoyl-CoA + L-lysyl-[protein] = N(6)-tetradecanoyl-L-lysyl-[protein] + CoA + H(+) (RHEA:59752)
